A biosynthetic gene cluster
Organism: Streptomyces davaonensis JCM 4913 (NCBI taxon 1214101)
Biosynthetic class: PKS, Type I; NRPS, Type I (thioesterases HE971709.1)
Locus: HE971709.1, positions 2366495-2408901. Evidence linking the locus to the compound: Knock-out studies [doi:10.1021/jacs.5c16450]
Annotation: completeness complete, quality questionable.

Annotated genes
cbtF (CCK26517.1): NRPS with methyltransferase
cbtH (CCK26519.1): T1PKS
cbtI (CCK26520.1): T1PKS
cbtJ (CCK26521.1): T1PKS
cbtA (CCK26512.1): Regulator
cbtB (CCK26513.1): Transporter
cbtC (CCK26514.1)
cbtD (CCK26515.1)
cbtE (CCK26516.1): Thioesterase
cbtG (CCK26518.1): PKS-associated
cbtK (CCK26522.1): PKS-associated
cbtL (CCK26523.1)
cbtM (CCK26524.1): P450
cbtN (CCK26525.1)
cbtO (CCK26526.1)
cbtP (CCK26527.1): Cyclase

References: doi:10.1021/jacs.5c16450

This cluster makes Cobaltribin (MIBiG BGC0003193).

Compounds
Cobaltribin:  C54H88CoN2O10, 983.5800 Da; SMILES CC(CCCCC[C@@H](C1=C(C2=O[Co]3(O=C4C(C(N(C)/C4=C/C)=O)=C([C@@H]([C@H]5O[C@@H](CC(C)(O)C)CC[C@@H]5C)CCCCCC(C)C)O3)O1)C(N(C)/C2=C/C)=O)[C@H]6O[C@@H](CC(O)(C)C)CC[C@@H]6C)C; bioactivity: Inhibitor, Antiviral; structure evidence: NMR [doi:10.1021/jacs.5c16450]